MNXR184929: reaction in the MetaNetX namespace

Reaction: NADH (MNXM10) + H(+) (MNXM1) + isojusticidin B (MNXM818894) = 7(8)-dihydroisojusticidin B (MNXM818893) + NAD(+) (MNXM8)
Mass and charge balanced.
Compounds:
- NADH (MNXM10; chebi:57945), C21H27N7O14P2, charge -2, SMILES NC(=O)C1=CN([C@@H]2O[C@H](COP(=O)([O-])OP(=O)([O-])OC[C@H]3O[C@@H](N4C=NC5=C4N=CN=C5N)[C@H](O)[C@@H]3O)[C@@H](O)[C@H]2O)C=CC1
- H(+) (MNXM1; mnx:PROTON), H, charge 1, SMILES [H+]
- isojusticidin B (MNXM818894; metacycM:CPD-20992), C21H16O6, charge 0, SMILES COC1=C(OC)C2=C(C3=CC=C4OCOC4=C3)C3=C(C=C2C=C1)COC3=O
- 7(8)-dihydroisojusticidin B (MNXM818893; metacycM:CPD-20991), C21H18O6, charge 0, SMILES COC1=C(OC)C2=C(C=C1)CC1COC(=O)C1=C2C1=CC=C2OCOC2=C1
- NAD(+) (MNXM8; chebi:57540), C21H26N7O14P2, charge -1, SMILES NC(=O)C1=CC=C[N+]([C@@H]2O[C@H](COP(=O)([O-])OP(=O)([O-])OC[C@H]3O[C@@H](N4C=NC5=C4N=CN=C5N)[C@H](O)[C@@H]3O)[C@@H](O)[C@H]2O)=C1
EC numbers: 1.3.1

The same reaction in each source database:
- MetaCyc RXN-19424: 7(8)-dihydroisojusticidin B + NAD+ => isojusticidin B + NADH + H+
- ModelSEED rxn43034: NAD + 7(8)-dihydroisojusticidin B = NADH + H+ + isojusticidin B
